Allantoinase (allB, b0512, UniProt P77671); also called Allantoin-utilizing enzyme

Organism: Escherichia coli K-12 MG1655
EC: 3.5.2.5
Location: Cytoplasmic
General function: Involved in allantoinase activity
Specific function: Catalyzes the conversion of allantoin (5- ureidohydantoin) to allantoic acid by hydrolytic cleavage of the five-member hydantoin ring

Pathways:
allantoin degradation (anaerobic) (PW002050); glycolate and glyoxylate degradation (PW000827)

Reactions:
(S)(+)-Allantoin + Water <=> Allantoic acid (R02425; PMID 22102590)
(S)(+)-Allantoin + Water => Allantoic acid (PMID 22102590)

Metabolites:
(S)(+)-Allantoin; Allantoic acid; Allantoin; Hydrogen ion; Water

Gene Ontology:
Function: allantoinase activity; binding; catalytic activity; cation binding; hydrolase activity; hydrolase activity, acting on carbon-nitrogen (but not peptide) bonds; hydrolase activity, acting on carbon-nitrogen (but not peptide) bonds, in cyclic amides; ion binding; metal ion binding; transition metal ion binding; zinc ion binding
Process: allantoin catabolic process; allantoin metabolic process; amine metabolic process; metabolic process; nitrogen compound metabolic process

References:
PMID 9278503, PMID 10601204, PMID 16738553, PMID 11092864, PMID 12486048